SBML model, repository sybila/casq-fork: aeon_models model_map4_RA_map_V1 (part 1 of 3)

Created by CaSQ 1.3.1


Species
- TAB1/TAB2/TAK1_complex: symbol csa5; levels 0-1
- TIRAP/MYD88_complex: symbol csa1; levels 0-1
- RIPK1/TRAF6_complex: symbol csa10; levels 0-1
- TBK1/IKBKE_complex: symbol csa11; levels 0-1
- PDIA3/HLA-A/B2M_complex: symbol csa27; levels 0-1
- IKK_complex: symbol csa16; levels 0-1
- MAPK3_complex: symbol csa17; levels 0-1; fixed
- NFKB1/MAP3K8_complex: symbol csa19; levels 0-1; fixed
- NFKB_complex: symbol csa79; levels 0-1
- NCF/CYBB/CYBA_complex: symbol csa57; levels 0-1
- TNF/TNFRSF1A,B_complex: symbol csa50; levels 0-1
- CCNB1/CDC2_complex_Cytoplasm: symbol csa30; levels 0-1
- CCNB1/CDC2_complex_Cytoplasm_1: symbol csa31; levels 0-1
- ICAM/ITGB2/ITGAL_complex: symbol csa32; levels 0-1
- PIK3AP1/PIK3R5_complex: symbol csa36; levels 0-1
- GRB2/BLNK_complex: symbol csa35; levels 0-1
- PARVG/ILK_complex: symbol csa37; levels 0-1
- FYN/CD3E_complex: symbol csa38; levels 0-1
- FGF1/FGFR1_complex: symbol csa39; levels 0-1
- KLRK1/HCST_complex: symbol csa41; levels 0-1
- TGFB1/TGFBR1_complex: symbol csa51; levels 0-1
- LY96/TLR2,4_complex: symbol csa44; levels 0-1
- VEGFC/MET_complex: symbol csa48; levels 0-1
- CD72/PTPN6_complex: symbol csa64; levels 0-1
- IFNA1/B1/IFNAR1/R2_complex: symbol csa102; levels 0-1
- LBP/CD14_complex: symbol csa43; levels 0-1
- FN1/ITGAV_complex: symbol csa47; levels 0-1
- EGF/EGFR_complex: symbol csa49; levels 0-1
- CXCR6/ARRB1_complex: symbol csa54; levels 0-1
- IL1A/IL1R1_complex: symbol csa45; levels 0-1
- PVRL1,3/PTPRC_complex: symbol csa52; levels 0-1; fixed
- DOCK2/CRKL_complex: symbol csa53; levels 0-1
- IGF1/IGF1R_complex: symbol csa55; levels 0-1
- CCNH/CDK7_complex: symbol csa33; levels 0-1; fixed
- PDGFA/PDGFRA_complex: symbol csa42; levels 0-1
- RANK/RANKL_complex: symbol csa100; levels 0-1
- IL6/IL6R_complex: symbol csa67; levels 0-1
- IL18R/IL18_complex: symbol csa69; levels 0-1
- IL1B/IL1R1_complex: symbol csa70; levels 0-1
- FAS/FASL_complex: symbol csa76; levels 0-1; fixed
- WNT/FRIZZLED_complex: symbol csa72; levels 0-1
- ITGAL/ITGB2/ICAM2,3_complex: symbol csa88; levels 0-1; fixed
- CTNNB/CK1A/AXIN/GSK3B/APC_complex: symbol csa75; levels 0-1; fixed
- IL17/IL17R_complex: symbol csa71; levels 0-1
- IKBA/NFKB1/RELA_complex: symbol csa77; levels 0-1; fixed
- NFKB/N_complex: symbol csa80; levels 0-1
- IRAK1/IRAK4_complex: symbol csa81; levels 0-1
- TAB1/TAB2/TRAF6_complex: symbol csa85; levels 0-1
- TICAM1/TICAM2_complex: symbol csa87; levels 0-1
- FRIZZLED/LRP1,5,6/WNT_complex: symbol csa73; levels 0-1
- KLRK1/HCST/MICB_complex: symbol csa91; levels 0-1
- TAB1/TAB2_complex: symbol csa93; levels 0-1; fixed
- MTORC1_complex: symbol csa95; levels 0-1
- ca2+/CALM_complex: symbol csa96; levels 0-1
- TRAF2/TRAF5_complex: symbol csa99; levels 0-1
- IL6/IL6ST_complex: symbol csa66; levels 0-1
- SHP2/GRB2_complex: symbol csa101; levels 0-1
- CXCR4/CXCL12_complex: symbol csa63; levels 0-1
- STAT1/STAT2_complex: symbol csa103; levels 0-1
- ISGF3_complex: symbol csa106; levels 0-1
- IRAK4: symbol sa9; levels 0-1
- TIRAP: symbol sa53; levels 0-1; fixed
- MYD88: symbol sa54; levels 0-1
- TICAM1: symbol sa67; levels 0-1
- RIPK1: symbol sa71; levels 0-1; fixed
- TRAF6: symbol sa72; levels 0-1; fixed
- TRAF3: symbol sa75; levels 0-1
- FADD: symbol sa93; levels 0-1
- CASP8: symbol sa95; levels 0-1
- MAP4K4_phosphorylated: symbol sa112; levels 0-1; fixed
- MAP3K1_phosphorylated: symbol sa114; levels 0-1
- MAP2K4_phosphorylated: symbol sa116; levels 0-1
- MAPK8_phosphorylated: symbol sa117; levels 0-1
- MAP2K6_phosphorylated: symbol sa126; levels 0-1
- MAPK14_phosphorylated: symbol sa127; levels 0-1
- RUNX1_Nucleus: symbol sa136; levels 0-1
- JUNB: symbol sa138; levels 0-1
- CCL4_rna: symbol sa143; levels 0-1
- IL6_rna: symbol sa151; levels 0-1
- NFKBIA_rna: symbol sa153; levels 0-1
- IL1RN_rna: symbol sa159; levels 0-1; fixed
- PTGS2_rna: symbol sa162; levels 0-1
- ZFP36_rna: symbol sa164; levels 0-1; fixed
- TRAF1_rna: symbol sa168; levels 0-1
- DUSP2_rna: symbol sa172; levels 0-1; fixed
- TNFAIP3_rna: symbol sa174; levels 0-1
- PDE4B_rna: symbol sa178; levels 0-1; fixed
- ADM_rna: symbol sa180; levels 0-1; fixed
- JUNB_rna: symbol sa182; levels 0-1; fixed
- NRF1: symbol sa183; levels 0-1; fixed
- SARM1: symbol sa192; levels 0-1; fixed
- MAP3K14_phosphorylated: symbol sa197; levels 0-1
- MIR155_rna: symbol sa199; levels 0-1
- MMP3_rna: symbol sa202; levels 0-1
- MMP1_rna: symbol sa204; levels 0-1
- CDKN1A: symbol sa209; levels 0-1; fixed
- CCNA2: symbol sa210; levels 0-1
- CCND2: symbol sa211; levels 0-1
- PDE4B: symbol sa255; levels 0-1
- MAP3K8_phosphorylated: symbol sa265; levels 0-1
- NFKB1: symbol sa266; levels 0-1
- MAP2K1_phosphorylated: symbol sa270; levels 0-1
- MAPK1_empty: symbol sa271; levels 0-1
- MAPK1_phosphorylated: symbol sa272; levels 0-1
- FOS_Cytoplasm: symbol sa273; levels 0-1
- RIPK2: symbol sa275; levels 0-1
- BCL2A1_rna: symbol sa281; levels 0-1
- MIR346_rna: symbol sa284; levels 0-1; fixed
- MIR146A_rna: symbol sa291; levels 0-1; fixed
- TRAF6_rna: symbol sa294; levels 0-1
- IRAK1_rna: symbol sa295; levels 0-1
- TNF_Extracellular Space: symbol sa297; levels 0-1; fixed
- TRAF2: symbol sa298; levels 0-1
- MAP3K5: symbol sa300; levels 0-1
- PTPN11_phosphorylated: symbol sa305; levels 0-1
- GRB2: symbol sa306; levels 0-1
- GAB1: symbol sa308; levels 0-1; fixed
- PIK3R5_phosphorylated: symbol sa311; levels 0-1
- AKT2: symbol sa312; levels 0-1
- AKT2_phosphorylated: symbol sa313; levels 0-1
- PP2A: symbol sa314; levels 0-1; fixed
- CASP8AP2: symbol sa315; levels 0-1; fixed
- SOS1: symbol sa328; levels 0-1
- NRAS: symbol sa330; levels 0-1
- RAC1,2: symbol sa332; levels 0-1
- MAPKAPK2_phosphorylated: symbol sa356; levels 0-1
- RAF1_phosphorylated: symbol sa358; levels 0-1
- MAP2K3_phosphorylated: symbol sa371; levels 0-1
- RPS6KA5: symbol sa373; levels 0-1
- MAP2K2_phosphorylated: symbol sa378; levels 0-1
- YWHAQ: symbol sa385; levels 0-1; fixed
- ARHGEF2: symbol sa389; levels 0-1
- YAP1_phosphorylated: symbol sa401; levels 0-1
- RHOA: symbol sa421; levels 0-1
- PLA2G2A_phosphorylated: symbol sa568; levels 0-1
- DUSP4: symbol sa627; levels 0-1; fixed
- RPS6KB1_phosphorylated: symbol sa682; levels 0-1
- FOXO1_phosphorylated: symbol sa685; levels 0-1
- BCL2L11_rna: symbol sa687; levels 0-1
- FASL_rna: symbol sa689; levels 0-1
- YWHAQ_rna: symbol sa693; levels 0-1
- TP53_phosphorylated_Cytoplasm: symbol sa695; levels 0-1
- BAX_rna: symbol sa697; levels 0-1
- PMAIP1_rna: symbol sa701; levels 0-1
- TNFRSF10A_rna: symbol sa704; levels 0-1
- TNFRSF10B_rna: symbol sa705; levels 0-1
- ARHGDIB: symbol sa711; levels 0-1; fixed
- ARHGEF1: symbol sa712; levels 0-1; fixed
- BCL2_phosphorylated: symbol sa717; levels 0-1
- VAV1,2_phosphorylated: symbol sa725; levels 0-1
- VAV1,2: symbol sa727; levels 0-1
- LCP2_phosphorylated: symbol sa729; levels 0-1
- CD19: symbol sa731; levels 0-1; fixed
- UQCRC1: symbol sa732; levels 0-1; fixed
- TYROBP_phosphorylated: symbol sa733; levels 0-1
- LCK_phosphorylated: symbol sa734; levels 0-1; fixed
- ZAP70_phosphorylated: symbol sa735; levels 0-1
- ZAP70: symbol sa737; levels 0-1
- TSC2_phosphorylated: symbol sa739; levels 0-1
- TLR5: symbol sa741; levels 0-1; fixed
- TGFB1: symbol sa745; levels 0-1
- TAP1,2: symbol sa752; levels 0-1; fixed
- JAK3: symbol sa756; levels 0-1
- STAT1_phosphorylated_Cytoplasm: symbol sa759; levels 0-1
- SRF: symbol sa761; levels 0-1; fixed
- SMAD7: symbol sa763; levels 0-1
- RDX: symbol sa769; levels 0-1
- SLC9A1: symbol sa770; levels 0-1; fixed
- SLC25A5: symbol sa775; levels 0-1; fixed
- SHC2_phosphorylated: symbol sa777; levels 0-1
- SH2D1A: symbol sa780; levels 0-1; fixed
- FYN: symbol sa781; levels 0-1
- RPS6KA1_phosphorylated: symbol sa784; levels 0-1
- CRKL_phosphorylated: symbol sa786; levels 0-1
- CALM1,3_phosphorylated: symbol sa788; levels 0-1; fixed
- PHKA2: symbol sa789; levels 0-1
- PHKA2_phosphorylated: symbol sa790; levels 0-1
- PPP3CB: symbol sa791; levels 0-1
- CALM1,3: symbol sa793; levels 0-1
- PP1R3B: symbol sa794; levels 0-1; fixed
- PYGB_phosphorylated: symbol sa796; levels 0-1
- CDC25B,C: symbol sa812; levels 0-1; fixed
- COX5A: symbol sa817; levels 0-1; fixed
- ABL1: symbol sa820; levels 0-1
- CSK: symbol sa824; levels 0-1
- PTK2B_phosphorylated: symbol sa826; levels 0-1
- DAXX: symbol sa828; levels 0-1
- DDIT3_phosphorylated: symbol sa831; levels 0-1
- ELK1_phosphorylated: symbol sa835; levels 0-1
- EPHA4: symbol sa836; levels 0-1; fixed
- EPHB3: symbol sa837; levels 0-1; fixed
- ETS1_phosphorylated: symbol sa839; levels 0-1
- GNB1: symbol sa845; levels 0-1; fixed
- ILK: symbol sa858; levels 0-1
- IQGAP2: symbol sa859; levels 0-1
- IRF5_Cytoplasm: symbol sa861; levels 0-1
- JUND_phosphorylated: symbol sa869; levels 0-1
- LCK: symbol sa873; levels 0-1
- LCP2: symbol sa874; levels 0-1
- LEFTY2: symbol sa875; levels 0-1; fixed
- PIP4K2B: symbol sa889; levels 0-1
- PRKCH: symbol sa891; levels 0-1; fixed
- PARD3: symbol sa895; levels 0-1
- RAP1B_phosphorylated: symbol sa897; levels 0-1
- RASGRP3: symbol sa898; levels 0-1
- RB1_phosphorylated: symbol sa901; levels 0-1
- PLCB2: symbol sa902; levels 0-1
- PLXNB1: symbol sa904; levels 0-1; fixed
- MYL6,9: symbol sa906; levels 0-1
- PRKACG: symbol sa911; levels 0-1
- ADCY7: symbol sa913; levels 0-1
- active_cAMP_simple_molecule: symbol sa914; levels 0-1
- PRKCD: symbol sa917; levels 0-1; fixed
- MAP3K2,3,4: symbol sa918; levels 0-1; fixed
- MAPK7: symbol sa920; levels 0-1; fixed
- CD28: symbol sa922; levels 0-1; fixed
- PXN: symbol sa923; levels 0-1
- CTNND1: symbol sa926; levels 0-1; fixed
- CTNND1_phosphorylated: symbol sa927; levels 0-1
- LTBP1: symbol sa936; levels 0-1
- COMP: symbol sa937; levels 0-1; fixed
- GAB2_phosphorylated: symbol sa941; levels 0-1
- Apoptosis_phenotype: symbol sa948; levels 0-1
- SERPINE1_rna: symbol sa951; levels 0-1
- Cell growth/Survival/Proliferation_phenotype: symbol sa952; levels 0-1
- PI4,5-P_2_simple_molecule: symbol sa953; levels 0-1; fixed
- PI3,4,5-P_3_simple_molecule: symbol sa954; levels 0-1
- PERP_rna: symbol sa957; levels 0-1
- THBS1_rna: symbol sa959; levels 0-1
- Angiogenesis_phenotype: symbol sa960; levels 0-1
- FGF1: symbol sa963; levels 0-1; fixed
- MICB: symbol sa968; levels 0-1; fixed
- HCST: symbol sa970; levels 0-1; fixed
- PDGFA: symbol sa973; levels 0-1; fixed
- LBP: symbol sa978; levels 0-1; fixed
- LY96: symbol sa979; levels 0-1; fixed
- IL1A: symbol sa981; levels 0-1; fixed
- IL1R1: symbol sa982; levels 0-1; fixed
- ICAM1_Extracellular Space: symbol sa984; levels 0-1; fixed
- FN1_Extracellular Space: symbol sa989; levels 0-1; fixed
- VEGFC: symbol sa991; levels 0-1; fixed
- EGF: symbol sa993; levels 0-1; fixed
- DOCK2: symbol sa1001; levels 0-1; fixed
- ARHGAP35_phosphorylated: symbol sa1005; levels 0-1
- MDM2_phosphorylated: symbol sa1006; levels 0-1
- MDM2_rna: symbol sa1008; levels 0-1
- MDM2: symbol sa1009; levels 0-1
- PDE3A_phosphorylated: symbol sa1013; levels 0-1
- cAMP_simple_molecule: symbol sa1014; levels 0-1; fixed
- RAPGEF1: symbol sa1015; levels 0-1
- GNAI3: symbol sa1019; levels 0-1
- IGF1: symbol sa1025; levels 0-1; fixed
- TXK: symbol sa1026; levels 0-1
- CSF2_rna: symbol sa1029; levels 0-1
- STMN1_phosphorylated: symbol sa1031; levels 0-1
- H_2_O_2_simple_molecule: symbol sa1045; levels 0-1; fixed
- actived_H_2_O_2_simple_molecule: symbol sa1046; levels 0-1
- NLK_phosphorylated: symbol sa1081; levels 0-1
- IL18_rna: symbol sa1087; levels 0-1; fixed
- VEGFA_rna: symbol sa1098; levels 0-1
- IFNB1_rna: symbol sa1099; levels 0-1
- CXCL12: symbol sa1103; levels 0-1; fixed
- PTPN6: symbol sa1108; levels 0-1; fixed
- NOD2: symbol sa1109; levels 0-1
- MDP_simple_molecule: symbol sa1111; levels 0-1; fixed
- PARVG: symbol sa1115; levels 0-1; fixed
- PIK3AP1: symbol sa1117; levels 0-1; fixed
- BLNK: symbol sa1119; levels 0-1; fixed
- MIR451A_rna: symbol sa1124; levels 0-1; fixed
- p38MAPK_rna: symbol sa1128; levels 0-1
- cGAS: symbol sa1131; levels 0-1
- cGAS_rna: symbol sa1133; levels 0-1; fixed
- ZC3H12A: symbol sa1140; levels 0-1
- IL6_Cytoplasm: symbol sa1143; levels 0-1
- IL32_rna: symbol sa1147; levels 0-1; fixed
- MIR10a_rna: symbol sa1150; levels 0-1
- YY1: symbol sa1153; levels 0-1
- IRAK4_rna: symbol sa1156; levels 0-1
- MAP3K7_rna: symbol sa1158; levels 0-1
- BTRC_rna: symbol sa1160; levels 0-1
- IL34_rna: symbol sa1162; levels 0-1; fixed
- BSG_rna: symbol sa1165; levels 0-1; fixed
- BSG: symbol sa1166; levels 0-1
- IL7_rna: symbol sa1171; levels 0-1; fixed
- IL17F_rna: symbol sa1177; levels 0-1
- IL21_rna: symbol sa1180; levels 0-1; fixed
- IL7_Cytoplasm: symbol sa1172; levels 0-1
- STAT4_rna: symbol sa1183; levels 0-1
- ZC3H12A_rna: symbol sa1188; levels 0-1; fixed
- IL33_rna: symbol sa1195; levels 0-1; fixed
- MMP9_rna: symbol sa1198; levels 0-1
- MMP9: symbol sa1201; levels 0-1
- IL26_rna: symbol sa1203; levels 0-1; fixed
- IL26: symbol sa1204; levels 0-1
- MAPK3_phosphorylated: symbol sa1207; levels 0-1
- MAP2K7_phosphorylated: symbol sa1213; levels 0-1
- YY1_rna: symbol sa1219; levels 0-1; fixed
- HSPA5: symbol sa1224; levels 0-1
- GRP78_rna: symbol sa1226; levels 0-1; fixed
- MMP3: symbol sa1228; levels 0-1
- MMP1: symbol sa1230; levels 0-1
- IL35_rna: symbol sa1233; levels 0-1; fixed
- IL35: symbol sa1234; levels 0-1
- IL6_Extracellular Space: symbol sa1242; levels 0-1; fixed
- JAK2_phosphorylated: symbol sa1253; levels 0-1
- TNFSF11_rna: symbol sa1274; levels 0-1
- Osteoclastogenesis_phenotype: symbol sa1275; levels 0-1
- Bone Erosion_phenotype: symbol sa1276; levels 0-1
- STAT3_phosphorylated_Cytoplasm: symbol sa1278; levels 0-1
- STAT3_phosphorylated_Nucleus: symbol sa1279; levels 0-1
- p38MAPK_phosphorylated: symbol sa1285; levels 0-1
- MIR192_rna: symbol sa1291; levels 0-1; fixed
- CAV1_rna: symbol sa1293; levels 0-1
- RAB5A_rna: symbol sa1296; levels 0-1
- CPNE3_rna: symbol sa1298; levels 0-1
- BAD_phosphorylated: symbol sa1302; levels 0-1
- IL12A_rna: symbol sa1310; levels 0-1
- IL18: symbol sa1311; levels 0-1
- SRC_phosphorylated: symbol sa1317; levels 0-1
- MIR338-5P_rna: symbol sa1318; levels 0-1; fixed
- IL1B_Extracellular Space: symbol sa1325; levels 0-1; fixed
- IL17A_Extracellular Space: symbol sa1329; levels 0-1; fixed
- WNT5A: symbol sa1332; levels 0-1; fixed
- CD40_rna: symbol sa1336; levels 0-1
- CD80_rna: symbol sa1337; levels 0-1
- CD86_rna: symbol sa1338; levels 0-1
- IFNA1_rna: symbol sa1339; levels 0-1
- ADAMTS9_rna: symbol sa1345; levels 0-1
- TRAF3IP2_empty: symbol sa1351; levels 0-1
- TRAF3IP2_phosphorylated: symbol sa1352; levels 0-1
- TRAF6_phosphorylated: symbol sa1361; levels 0-1
- DVL1_phosphorylated: symbol sa1364; levels 0-1
- RUNX1_Cytoplasm: symbol sa1365; levels 0-1
- TP53_phosphorylated_Nucleus: symbol sa1366; levels 0-1
- TP73_phosphorylated: symbol sa1370; levels 0-1; fixed
- DYNLRB1: symbol sa1371; levels 0-1; fixed
- JUN_phosphorylated: symbol sa1372; levels 0-1
- CREB1_phosphorylated: symbol sa1373; levels 0-1
- HLA-DRB1_rna: symbol sa1380; levels 0-1; fixed
- PTPN22_rna: symbol sa1382; levels 0-1; fixed
- AKT2_rna: symbol sa1386; levels 0-1
- MIR650_rna: symbol sa1388; levels 0-1; fixed
- MIR203A_rna: symbol sa1390; levels 0-1; fixed
- MIR124A_rna: symbol sa1392; levels 0-1; fixed
- MIR34A_rna: symbol sa1394; levels 0-1; fixed
- MIR221_rna: symbol sa1396; levels 0-1; fixed
- ca2+_ion: symbol sa1397; levels 0-1
- PRRT2: symbol sa1399; levels 0-1
- CAMK2A: symbol sa1401; levels 0-1
- GSK3B: symbol sa1416; levels 0-1
- CTNNB1: symbol sa1417; levels 0-1
- TCF/LEF_Cytoplasm: symbol sa1418; levels 0-1
- TCF/LEF_Nucleus: symbol sa1419; levels 0-1
- DKK1: symbol sa1422; levels 0-1
- FN1_Secreted Molecules: symbol sa1423; levels 0-1
- Cell Chemotaxis/Recruitment/Infiltration_phenotype: symbol sa1424; levels 0-1
- CASP3_phosphorylated: symbol sa1436; levels 0-1
- BID: symbol sa1442; levels 0-1
- BAX: symbol sa1444; levels 0-1
- CASP9: symbol sa1446; levels 0-1
- MAP3K7_phosphorylated: symbol sa1451; levels 0-1
- NFKBIA_phosphorylated: symbol sa1464; levels 0-1
- MAP4K1: symbol sa1466; levels 0-1
- IRAK1: symbol sa1485; levels 0-1
- TICAM2: symbol sa1504; levels 0-1
- NFAT5_phosphorylated: symbol sa1506; levels 0-1
- STAT1_phosphorylated_Nucleus: symbol sa1523; levels 0-1
- FOS_Nucleus: symbol sa1524; levels 0-1
- IRF3_phosphorylated: symbol sa1528; levels 0-1
- IRF7_phosphorylated: symbol sa1529; levels 0-1
- MEF2C_phosphorylated: symbol sa1531; levels 0-1
- MAX_phosphorylated: symbol sa1533; levels 0-1
- PTEN: symbol sa1534; levels 0-1; fixed
- CCND1_rna: symbol sa1100; levels 0-1
- BRAF_phosphorylated: symbol sa1628; levels 0-1
- MMP13: symbol sa1635; levels 0-1
- Matrix Degradation_phenotype: symbol sa1636; levels 0-1
- ADAMTS4: symbol sa1642; levels 0-1
- PADI4_rna: symbol sa1644; levels 0-1; fixed
- CCL2: symbol sa1655; levels 0-1
- CCL5: symbol sa1656; levels 0-1
- ICAM1_Secreted Molecules: symbol sa1657; levels 0-1
- IL6_Secreted Molecules: symbol sa1659; levels 0-1
- CXCL8: symbol sa1660; levels 0-1
- BTK_rna: symbol sa289; levels 0-1; fixed
- TNF_Secreted Molecules: symbol sa1662; levels 0-1
- IL7_Secreted Molecules: symbol sa1663; levels 0-1
- IL17A_Secreted Molecules: symbol sa1664; levels 0-1
- IL1B_Secreted Molecules: symbol sa1665; levels 0-1
- CALM1: symbol sa1666; levels 0-1; fixed
- CALCINEURIN: symbol sa1669; levels 0-1
- FOXO3: symbol sa1671; levels 0-1
- IRF5_Nucleus: symbol sa1672; levels 0-1
- CXCL16: symbol sa1674; levels 0-1; fixed
- TRADD_phosphorylated: symbol sa1682; levels 0-1
- FLIP_rna: symbol sa1684; levels 0-1
- BCL2L1_gene: symbol sa1690; levels 0-1; fixed
- BCL2L1_rna: symbol sa1691; levels 0-1
- RANK: symbol sa1694; levels 0-1; fixed
- IRF8_Cytoplasm: symbol sa1703; levels 0-1
- IRF8_Nucleus: symbol sa1705; levels 0-1
- JAK1: symbol sa1706; levels 0-1
- SOCS3_rna: symbol sa1710; levels 0-1
- SOCS3: symbol sa1712; levels 0-1
- COMMD1: symbol sa1716; levels 0-1; fixed
- CTSK_rna: symbol sa1717; levels 0-1
- CALCR_rna: symbol sa1721; levels 0-1
- ITGB3_rna: symbol sa1724; levels 0-1
- NFATC1_Cytoplasm: symbol sa1726; levels 0-1
- NFATC1_Nucleus: symbol sa1728; levels 0-1
- IFNA1/B1: symbol sa1729; levels 0-1
- TYK2_phosphorylated: symbol sa1734; levels 0-1
- SIN3A: symbol sa1736; levels 0-1; fixed
- HOMODIMER STAT3: symbol sa1737; levels 0-1
- IRF9: symbol sa1738; levels 0-1
- Inflammation_phenotype: symbol sa1739; levels 0-1
- CXCL9: symbol sa1740; levels 0-1
- CXCL10: symbol sa1743; levels 0-1
- CXCL11: symbol sa1744; levels 0-1
- CXCL1: symbol sa1754; levels 0-1
- CXCL2: symbol sa1755; levels 0-1
- CXCL3: symbol sa1756; levels 0-1
- NFATC1_Secreted Molecules: symbol sa1757; levels 0-1
- STAT2: symbol sa1759; levels 0-1
- IRF5_Secreted Molecules: symbol sa1777; levels 0-1
- IRF7: symbol sa1778; levels 0-1
- HOMODIMER STAT1: symbol sa1780; levels 0-1
- IRF1: symbol sa1784; levels 0-1
- OSCAR: symbol sa1792; levels 0-1; fixed
- ITAM: symbol sa1793; levels 0-1
- SYK: symbol sa1795; levels 0-1
- PLCG1: symbol sa1797; levels 0-1
- JUP_rna: symbol sa1113; levels 0-1
- SFRP5: symbol sa1800; levels 0-1; fixed
- RAB5A: symbol sa1801; levels 0-1
- RHOQ: symbol sa785; levels 0-1

Logical rules
- TAB1/TAB2/TAK1_complex: level 1 if csa10 = 1 or csa99 = 1 or sa1361 = 1 or sa1466 = 1; otherwise 0
   inputs: RIPK1/TRAF6_complex (activates), TRAF2/TRAF5_complex (activates), TRAF6_phosphorylated (activates), MAP4K1 (activates)
   PMID 18452992
   The network was generated through the use of IPA (QIAGEN Inc., https://www.qiagenbioinformatics.com/products/ingenuity-pathway-analysis). Reference hsa04064+8737 Reference hsa04064+7189 Reference hsa04668+7186
- TIRAP/MYD88_complex: level 1 if sa54 = 1 and sa53 = 1 and csa44 = 1; otherwise 0
   inputs: MYD88 (activates), TIRAP (activates), LY96/TLR2,4_complex (activates)
   PMID 18452992
- RIPK1/TRAF6_complex: level 1 if sa71 = 1 and sa72 = 1 and csa87 = 1; otherwise 0
   inputs: RIPK1 (activates), TRAF6 (activates), TICAM1/TICAM2_complex (activates)
   PMID 18452992
   Reference hsa04064+8737 Reference hsa04064+7189
- TBK1/IKBKE_complex: level 1 if sa75 = 1; otherwise 0
   inputs: TRAF3 (activates)
   PMID 18452992
   Reference hsa04620+7187 Reference hsa04620+9641 Reference hsa04620+29110
- PDIA3/HLA-A/B2M_complex: level 1 if sa752 = 1; otherwise 0
   inputs: TAP1,2 (activates)
   Reference hsa04612+6890
- IKK_complex: level 1 if (csa5 = 1 or sa197 = 1 or sa313 = 1 or sa112 = 1 or sa1451 = 1 or sa1399 = 1) and sa1352 = 0; otherwise 0
   inputs: TAB1/TAB2/TAK1_complex (activates), MAP3K14_phosphorylated (activates), AKT2_phosphorylated (activates), MAP4K4_phosphorylated (activates), MAP3K7_phosphorylated (activates), TRAF3IP2_phosphorylated (inhibits), PRRT2 (activates)
   PMID 18452992
   Reference hsa04010+1147 Reference hsa04064+9020 Reference hsa04062+10000
- NFKB_complex: level 1 if csa77 = 1 and csa16 = 1 and sa1716 = 0; otherwise 0
   inputs: IKBA/NFKB1/RELA_complex (activates), IKK_complex (activates), COMMD1 (inhibits)
   PMID 25368616, PMID 16356770
   Reference hsa04602+4792 Reference hsa04064+4790
- NCF/CYBB/CYBA_complex: level 1 if sa1397 = 1 or sa332 = 1; otherwise 0
   inputs: ca2+_ion (activates), RAC1,2 (activates)
   Reference hsa04670+653361
- TNF/TNFRSF1A,B_complex: level 1 if sa297 = 1; otherwise 0
   inputs: TNF_Extracellular Space (activates)
   Reference hsa04010+7124
- CCNB1/CDC2_complex_Cytoplasm: level 1 if csa31 = 1 and sa812 = 1; otherwise 0
   inputs: CCNB1/CDC2_complex_Cytoplasm_1 (activates), CDC25B,C (activates)
   Reference hsa04115+983 Reference hsa04110+1022
- CCNB1/CDC2_complex_Cytoplasm_1: level 1 if csa30 = 1 and csa33 = 1; otherwise 0
   inputs: CCNB1/CDC2_complex_Cytoplasm (activates), CCNH/CDK7_complex (activates)
   Reference hsa04110+1022 Reference hsa04110+902
- ICAM/ITGB2/ITGAL_complex: level 1 if csa88 = 1 and sa984 = 1; otherwise 0
   inputs: ITGAL/ITGB2/ICAM2,3_complex (activates), ICAM1_Extracellular Space (activates)
- PIK3AP1/PIK3R5_complex: level 1 if sa1117 = 1 and sa311 = 1; otherwise 0
   inputs: PIK3AP1 (activates), PIK3R5_phosphorylated (activates)
   Reference hsa04662+118788
- GRB2/BLNK_complex: level 1 if sa306 = 1 and sa1119 = 1; otherwise 0
   inputs: GRB2 (activates), BLNK (activates)
   Reference hsa04662+29760
- PARVG/ILK_complex: level 1 if sa1115 = 1 and sa858 = 1; otherwise 0
   inputs: PARVG (activates), ILK (activates)
   Reference hsa04510+29780
- FYN/CD3E_complex: level 1 if sa781 = 1 and sa780 = 1; otherwise 0
   inputs: FYN (activates), SH2D1A (activates)
   Reference hsa04660+2534
- FGF1/FGFR1_complex: level 1 if sa963 = 1; otherwise 0
   inputs: FGF1 (activates)
   Reference hsa04010+2246
- KLRK1/HCST_complex: level 1 if sa970 = 1; otherwise 0
   inputs: HCST (activates)
- TGFB1/TGFBR1_complex: level 1 if sa745 = 1; otherwise 0
   inputs: TGFB1 (activates)
- LY96/TLR2,4_complex: level 1 if sa979 = 1 and csa43 = 1; otherwise 0
   inputs: LY96 (activates), LBP/CD14_complex (activates)
   Reference hsa04620+23643
- VEGFC/MET_complex: level 1 if sa991 = 1; otherwise 0
   inputs: VEGFC (activates)
- CD72/PTPN6_complex: level 1 if sa1108 = 1; otherwise 0
   inputs: PTPN6 (activates)
   Reference hsa04662+971
- IFNA1/B1/IFNAR1/R2_complex: level 1 if sa1729 = 1; otherwise 0
   inputs: IFNA1/B1 (activates)
   PMID 25630235, PMID 24362405
- LBP/CD14_complex: level 1 if sa978 = 1; otherwise 0
   inputs: LBP (activates)
   Reference hsa04620+3929